Relations of Homo sapiens MYL11 in Comparative Toxicogenomics Database, through Pathway Commons

MYL11 is affected by Arsenic [PMID 25304211]; Resveratrol [PMID 23557933]; bisphenol A [PMID 31715268]; clothianidin [PMID 31626844]; folic acid [PMID 21867686]; methylarsonous acid [PMID 24625837]; methylmercury chloride [PMID 34089799]; sodium arsenite [PMID 29319823]; triclosan [PMID 30510588]; valproic acid [PMID 29154799].